Alcohols
Ovis aries, Comparative Toxicogenomics Database, MeSH D000438

Alcohols results in decreased phosphorylation of protein:
- NOS3 (PMID 24300283)
